A human gene variant entry

Variations
mutations; OmimVar: 120180

Networks
Cytoskeleton in muscle cells (nt06539)

Diseases
Polymicrogyria (H00271)
Ehlers-Danlos syndrome vascular type (H02242)

This variant is COL3A1 mutation.
KEGG variant 1281v1, Homo sapiens
Type: Loss of function
Gene: COL3A1  collagen alpha-1(III) chain preproprotein

References
Omar R et al. Four decades in the making: Collagen III and mechanisms of vascular Ehlers Danlos Syndrome. Matrix Biol Plus 12:100090 (2021) doi:10.1016/j.mbplus.2021.100090
